microRNA: hsa-miR-193a-5p
Species: Homo sapiens
Database: miRTarBase
Content: experimentally tested microRNA to target interactions; genes are those of the organism named

Repressed targets with strong evidence (18):
- CSPP1 (centrosome and spindle pole associated protein 1): Luciferase reporter assay, RNA-seq, qRT-PCR; PMID 32612946
- ECM1 (extracellular matrix protein 1): Immunohistochemistry (IHC), Luciferase reporter assay, qRT-PCR, Western blotting; PMID 32489562
- ERBB2 (erb-b2 receptor tyrosine kinase 2): Luciferase reporter assay; Luciferase reporter assay (site AAAUAAAGACCCA, AAAUAAAGAGGGA); PMID 24148764, 27203740
- ETV4 (ETS variant transcription factor 4): Luciferase reporter assay, Western blotting, qRT-PCR (site GUCCCCGCACAGACCCG); PMID 33760216
- FADS1 (fatty acid desaturase 1): Luciferase reporter assay, Western blotting, qRT-PCR; PMID 33504005
- IGF2BP1 (insulin like growth factor 2 mRNA binding protein 1): Luciferase reporter assay; PMID 26917013
- ING5 (inhibitor of growth family member 5): Luciferase reporter assay, qRT-PCR, Western blot; PMID 25991669
- MTOR (mechanistic target of rapamycin kinase): Luciferase reporter assay, qRT-PCR, Western blot; PMID 24469061
- NETO2 (neuropilin and tolloid like 2): Western blotting, RNA pull down assay (site aguaGA-GCGGGCGUUUCUGGGu ); PMID 34671432
- NLN (neurolysin): Luciferase reporter assay, Microarray, qRT-PCR, Western blot (site ACUGUGACCUAAGAAAAGACCCA, ACUGUGACCUAAGAATTCTGGGA); PMID 27307030
- OGDHL (oxoglutarate dehydrogenase L): Immunohistochemistry (IHC), Luciferase reporter assay, qRT-PCR, Western blotting; PMID 32489562
- PIK3R3 (phosphoinositide-3-kinase regulatory subunit 3): Luciferase reporter assay, qRT-PCR, Western blot; PMID 24469061
- SRR (serine racemase): Luciferase reporter assay (site gcccagtccatttaaagaccca); PMID 26913720
- SRSF6 (serine and arginine rich splicing factor 6): Immunohistochemistry (IHC), Luciferase reporter assay, qRT-PCR, Western blotting (site GAAUGGUGGCAUGAAGACCCU); PMID 32489562
- TFAP2A (transcription factor AP-2 alpha): Luciferase reporter assay, Western blot; PMID 27698912
- TP73 (tumor protein p73): Immunoblot, Luciferase reporter assay, qRT-PCR, Western blot (site AAGGCCCAGACCCAAGGCCCA); PMID 21293058
- UCA1 (urothelial cancer associated 1): Luciferase reporter assay, Western blotting, qRT-PCR, Flow cytometry; PMID 32767514
- WT1 (WT1 transcription factor): Luciferase reporter assay, Immunofluorescence, Western blot, qRT-PCR; PMID 27821145

Weak evidence from CLASH, PMID 23622248 (3):
- ZC3H7B (zinc finger CCCH-type containing 7B)
- CEBPA (CCAAT enhancer binding protein alpha)
- RPL35A (ribosomal protein L35a)

Weak evidence from HITS-CLIP, PMID 19536157 (3):
METTL8 MYO9B CIAO1

Weak evidence from HITS-CLIP, PMID 21572407 (1):
NCBP2

Weak evidence from HITS-CLIP, PMID 23313552 (2):
- NUP210 (nucleoporin 210)
- PTPDC1 (protein tyrosine phosphatase domain containing 1)

Weak evidence from HITS-CLIP, PMID 23824327 (5):
BDP1 CSNK2A1 FAM20B FGF19 PLCXD2

Weak evidence from HITS-CLIP, PMID 27418678 (7):
ARSD CEP126 GSKIP LRRC40 MLXIP NAA20 NXPE3

Weak evidence from PAR-CLIP, HITS-CLIP, PMID 21572407 (1):
QNG1

Weak evidence from PAR-CLIP, PMID 20371350 (1):
CEBPG

Weak evidence from PAR-CLIP, PMID 21572407 (3):
- GDE1 (glycerophosphodiester phosphodiesterase 1)
- PPIC (peptidylprolyl isomerase C)
- TMEM245 (transmembrane protein 245)

Weak evidence from PAR-CLIP, PMID 22012620 (2):
PRORP TOMM70

Weak evidence from PAR-CLIP, PMID 22100165 (1):
- TRIM25 (tripartite motif containing 25)

Weak evidence from PAR-CLIP, PMID 23446348 (4):
MAVS, PLXDC2, RBBP6, RTL8A

Weak evidence from PAR-CLIP, PMID 23592263 (1):
ZNF875

Weak evidence from PAR-CLIP, PMID 24398324 (1):
- PCSK9 (proprotein convertase subtilisin/kexin type 9)

Weak evidence from PAR-CLIP, PMID 26701625 (6):
KLF13, REPIN1, RPL41, IARS1, DAZAP1, PKMYT1

Weak evidence from PAR-CLIP, PMID 27292025 (6):
MRPS23, MTRNR2L8, OLFML2A, SLC49A4, SURF4, TFDP2
